Reaction pattern (SMIRKS) and its reactant and product patterns
[#8:8]([H])-[c:4]1[c:3]([H])[c:2](-[#1,#17,#35:9])[c:1](-[#8:7]([H]))[c:6](-[#1,#17,#35])[c:5]([H])1
[#8-]-[#6:6](=O)-[#6:5]-[#6:4](=[O:8])\[#6:3]=[#6:2](\[#1,#17,#35:9])-[#6:1](-[#8-])=[O:7]

Rule 1,4-Dihydroxybenzenoid > Maleylacetate derivative: [#8:8]([H])-[c:4]1[c:3]([H])[c:2](-[#1,#17,#35:9])[c:1](-[#8:7]([H]))[c:6](-[#1,#17,#35])[c:5]([H])1>>[#8-]-[#6:6](=O)-[#6:5]-[#6:4](=[O:8])\[#6:3]=[#6:2](\[#1,#17,#35:9])-[#6:1](-[#8-])=[O:7]